Relations of Homo sapiens RDH11 in Comparative Toxicogenomics Database, through Pathway Commons
This database curates links between chemicals and genes. Its gene-to-gene pairs are inferred by rule, often only because both genes are linked to the same chemical, so the cited papers may not show a direct effect.

RDH11 has its expression controlled by FGF2 [PMID 37664457].
RDH11 is affected by 17beta-hydroxy-17-methylestra-4,9,11-trien-3-one [PMID 17010196]; 4,4'-sulfonyldiphenol [PMID 34186270]; CGP 52608 [PMID 28238834]; Delta(9)-tetrahydrocannabinol [PMID 18454173]; Selenium [PMID 19244175]; aflatoxin B1 [PMID 19770486, 27153756]; benzo[a]pyrene diol epoxide I [PMID 26238291]; bisphenol A [PMID 31601247, 34186270, 37567409]; bortezomib [PMID 20977926]; chloropicrin [PMID 26352163]; cisplatin [PMID 21858171]; cobalt dichloride [PMID 19376846]; copper(II) sulfate [PMID 19549813]; cyclosporin A [PMID 25562108]; doxorubicin [PMID 29803840]; haloperidol [PMID 34122009]; isotretinoin [PMID 20436886]; ivermectin [PMID 32959892]; lead(0) [PMID 19921347]; methyl methanesulfonate [PMID 23649840]; methylparaben [PMID 31745603]; nickel sulfate [PMID 18651567]; ozone [PMID 35430440]; piroxicam; sunitinib [PMID 31533062].
RDH11 is affected by valproic acid [PMID 17292431, 25979313].
RDH11 is in a complex with RORA.